Reaction: H2O + O2 + Sarcosine <-> Glycine + H2O2 + Formaldehyde (SABIO-RK)

Escherichia coli: With oxygen as acceptor (EC 1.5.3).
  - H2O + Sarcosine + O2 => H2O2 + Glycine + Formaldehyde; rate law Sequential ordered Bi Bi; pH 9.4, 25 °C; kcat 3.883 ± 0.1333 s^-1, kcat/Km(O2) 2.5e+05 ± 8.333e+04 M^-1 s^-1, concentration(Sarcosine) 0.0185 to 0.278 M, Km(O2) 1.6e-05 ± 5e-06 M, concentration(O2) 2.5e-05 to 0.0002 M, kcat/Km(Sarcosine) 4.667e+04 ± 1.333e+04 M^-1 s^-1, Km(Sarcosine) 0.083 ± 0.009 M
Escherichia coli: With oxygen as acceptor (EC 1.5.3), solA (P40874). Source: pH and kinetic isotope effects on sarcosine oxidation by N-methyltryptophan oxidase (PMID 15723552).
  - H2O + Sarcosine + O2 => Formaldehyde + H2O2 + Glycine; rate law Michaelis-Menten; pH 8, 25 °C; kcat/Km(Sarcosine) 8.5 ± 0.6667 M^-1 s^-1, Km(Sarcosine) 0.044 ± 0.005 M, kcat 0.3833 ± 0.1167 s^-1
  - H2O + Sarcosine + O2 => H2O2 + Glycine + Formaldehyde; rate law Sequential Bi Bi; pH 9.4, 25 °C; Km(O2) 5e-06 ± 3e-06 M, kcat 4.183 ± 0.2167 s^-1, Km(Sarcosine) 0.1 ± 0.014 M, Ki(Sarcosine) 0.13 ± 0.16 M, concentration(Sarcosine) 0.0185 to 0.278 M, kcat/Km(O2) 8.333e+05 ± 5e+05 M^-1 s^-1, concentration(O2) 2.5e-05 to 0.0002 M, kcat/Km(Sarcosine) 4.167e+04 ± 6667 M^-1 s^-1
  - Sarcosine + O2 + H2O => Glycine + H2O2 + Formaldehyde; rate law Ping Pong Bi Bi; pH 9.4, 25 °C; kcat/Km(O2) 5.5e+05 ± 1.333e+05 M^-1 s^-1, Km(Sarcosine) 0.114 ± 0.01 M, kcat 4.367 ± 0.2 s^-1, concentration(O2) 2.5e-05 to 0.0002 M, concentration(Sarcosine) 0.0185 to 0.278 M, kcat/Km(Sarcosine) 3.833e+04 ± 3333 M^-1 s^-1, Km(O2) 8e-06 ± 2e-06 M